# wingless-type MMTV integration site family, member 4
KEGG ortholog K00408
Symbol: WNT4

[Pathways]
mTOR signaling pathway (map04150)
Wnt signaling pathway (map04310)
Axon guidance (map04360)
Hippo signaling pathway (map04390)
Cadherin signaling (map04519)
Signaling pathways regulating pluripotency of stem cells (map04550)
Melanogenesis (map04916)
Thyroid hormone signaling pathway (map04919)
Cushing syndrome (map04934)
Alzheimer disease (map05010)
Pathways of neurodegeneration - multiple diseases (map05022)
Human papillomavirus infection (map05165)
Pathways in cancer (map05200)
Proteoglycans in cancer (map05205)
Basal cell carcinoma (map05217)
Breast cancer (map05224)
Hepatocellular carcinoma (map05225)
Gastric cancer (map05226)

[Diseases]
Mullerian agenesis (H00600)
SERKAL syndrome (H02317)

[Functional classification]
KEGG Orthology (KO) > Brite Hierarchies > Protein families: signaling and cellular processes > Glycosaminoglycan binding proteins
Glycosaminoglycan binding proteins > Heparan sulfate / Heparin > Morphogens

[Genes in model organisms]
Homo sapiens (human): WNT4
Mus musculus (house mouse): Wnt4
Caenorhabditis elegans (nematode): mom-2, cwn-1
Rattus norvegicus (rat): Wnt4
Danio rerio (zebrafish): wnt4, wnt4b

[Cross-references]
GO: 0005109

[References]
Bernardi H et al. Wnt4 activates the canonical beta-catenin pathway and regulates negatively myostatin: functional implication in myogenesis. Am J Physiol Cell Physiol 300:C1122-38 (2011) doi:10.1152/ajpcell.00214.2010
Saulnier DM et al. Essential function of Wnt-4 for tubulogenesis in the Xenopus pronephric kidney. Dev Biol 248:13-28 (2002) doi:10.1006/dbio.2002.0712
Jordan BK et al. Up-regulation of WNT-4 signaling and dosage-sensitive sex reversal in humans. Am J Hum Genet 68:1102-9 (2001) doi:10.1086/320125
